MNXR205192: reaction in the MetaNetX namespace

Reaction: CMP (MNXM1103302) + GQ1b (MNXM1564001) = CMP-N-acetyl-beta-neuraminate (MNXM1103953) + GT1b (MNXM1564006)
Not balanced or not checked.

The same reaction in each source database:
- VMH HMR_0846: CMP-N-acetyl-beta-neuraminate(2-) + GT1b => h + CMP + GQ1b
- VMH ST8SIA52g: CMP-N-acetyl-beta-neuraminate(2-) + GT1b => h + CMP + GQ1b
